Organism: Acinetobacter baumannii (strain AB0057)

Sub-pathway: 5-amino-1-(5-phospho-D-ribosyl)imidazole from N(2)-formyl-N(1)-(5-phospho-D-ribosyl)glycinamide
Step 2 of 2: Phosphoribosylformylglycinamidine cyclo-ligase, gene purM (AB57_3014), UniProt B7I5C6, EC 6.3.3.1
  2-formamido-N(1)-(5-O-phospho-beta-D-ribosyl)acetamidine + ATP = 5-amino-1-(5-phospho-beta-D-ribosyl)imidazole + ADP + phosphate + H(+) [RHEA:23032]
  Location: Cytoplasm
  Evidence for the pathway: by sequence model

Sub-pathway: 5-amino-1-(5-phospho-D-ribosyl)imidazole-4-carboxamide from 5-amino-1-(5-phospho-D-ribosyl)imidazole-4-carboxylate
Step 1 of 2: Phosphoribosylaminoimidazole-succinocarboxamide synthase, gene purC (AB57_3878), UniProt B7I289, EC 6.3.2.6
  5-amino-1-(5-phospho-D-ribosyl)imidazole-4-carboxylate + L-aspartate + ATP = (2S)-2-[5-amino-1-(5-phospho-beta-D-ribosyl)imidazole-4-carboxamido]succinate + ADP + phosphate + 2 H(+) [RHEA:22628]
  Evidence for the pathway: by sequence model

Pathway: IMP biosynthesis via de novo pathway (purine metabolism) in Acinetobacter baumannii (strain AB0057).
